A drug

Properties
  Formula: C14H22N4O5
  Exact mass: 326.1590
  Mol weight: 326.35

Efficacy
  Antiviral

Targets
  HBV reverse transcriptase

Pathways of the targets
  Viral genome structure (ko03230)
  Viral replication (ko03240)
  Hepatitis B (ko05161)

The drug described above: Valtorcitabine (INN)
KEGG drug D10894

Classification
  Antimicrobials > Antivirals > Genome replication inhibitor > HBV reverse transcriptase inhibitor
  Prodrugs [br08324.html]

Comment
  Active form of prodrug: Torcitabine
  Treatment of Hepatitis B
  Chemical structure group: DG02199

Cross-references
  CAS: 380886-95-3
  PubChem: 340125672
